Organism: Homo sapiens
Category: Metabolic

## Summary
Luliconazole is a drug that is not metabolized by the human body as determined by current research and biotransformer analysis. Luliconazole passes through the liver and is then excreted from the body mainly through the kidney.

## Proteins
Solute carrier organic anion transporter family member 1B1 (SLCO1B1, Q9Y6L6)

## Compounds and other labels in the diagram
Liver

## References
PMID 29126136

Pathway: Luliconazole Drug Metabolism (PW132408)